H3-4
Type: protein
Organism: Homo sapiens
Identifier: Q16695
Protein name: Histone H3.1t

Curated causal relations that act on it:
- CBX1 (Chromobox protein homolog 1) up-regulates the activity of H3-4 by binding; target modified by methylation:Lys10.
  Evidence (PMID 19111658; Homo sapiens): A core characteristic of heterochromatin is its association with heterochromatin protein 1 (HP1) proteins, a highly conserved family of chromosomal proteins that bind to di- and trimethylated H3K9 via a conserved N-terminal domain called the chromodomain (CD) HP1 proteins are a highly conserved family of eukaryotic proteins that bind to methylated histone H3 lysine 9 (H3K9) and are required for heterochromatic gene silencing.
- CBX3 (Chromobox protein homolog 3) up-regulates the activity of H3-4 by binding; target modified by methylation:Lys10.
  Evidence (PMID 19111658; Homo sapiens): A core characteristic of heterochromatin is its association with heterochromatin protein 1 (HP1) proteins, a highly conserved family of chromosomal proteins that bind to di- and trimethylated H3K9 via a conserved N-terminal domain called the chromodomain (CD) HP1 proteins are a highly conserved family of eukaryotic proteins that bind to methylated histone H3 lysine 9 (H3K9) and are required for heterochromatic gene silencing.
- CBX5 (Chromobox protein homolog 5) up-regulates the activity of H3-4 by binding; target modified by methylation:Lys10.
  Evidence (PMID 19111658; Homo sapiens): A core characteristic of heterochromatin is its association with heterochromatin protein 1 (HP1) proteins, a highly conserved family of chromosomal proteins that bind to di- and trimethylated H3K9 via a conserved N-terminal domain called the chromodomain (CD) HP1 proteins are a highly conserved family of eukaryotic proteins that bind to methylated histone H3 lysine 9 (H3K9) and are required for heterochromatic gene silencing.
- SIRT7 (NAD-dependent protein deacetylase sirtuin-7) up-regulates the activity of H3-4 by deacetylation at Lys38 (PATGGVKkPHRYRPG), Lys19 (TGGKAPRkQLATKVA), Lys37 (APATGGVkKPHRYRP).
  Evidence (PMID 30653310): Besides confirming the previously reported histone H3K18 deacylation activity, our results revealed that SIRT7 has an astonishingly high activity to catalyze deacylation of H3K36 and is also catalytically active to deacylate H3K37.
  Evidence (PMID 22722849): SIRT7 links H3K18 deacetylation to maintenance of oncogenic transformation. Genome-wide binding studies reveal that SIRT7 binds to promoters of a specific set of gene targets, where it deacetylates H3K18Ac and promotes transcriptional repression.
- KDM1A (Lysine-specific histone demethylase 1A) up-regulates the activity of H3-4 by demethylation at Lys5 (kQTARKST).
  Evidence (PMID 15620353; Homo sapiens): Here, we provide evidence that LSD1 (KIAA0601), a nuclear homolog of amine oxidases, functions as a histone demethylase and transcriptional corepressor. LSD1 specifically demethylates histone H3 lysine 4, which is linked to active transcription.
- KDM3A (Lysine-specific demethylase 3A) up-regulates the activity of H3-4 by demethylation at Lys10 (RTKQTARkSTGGKAP).
  Evidence (PMID 16603237; Homo sapiens): Using a biochemical assay coupled with chromatography, we have purified a JmjC domain-containing protein, JHDM2A, which specifically demethylates mono- and dimethyl-H3K9.
- KDM5A (Lysine-specific demethylase 5A) up-regulates the activity of H3-4 by demethylation at Lys5 (kQTARKST).
  Evidence (PMID 30246379; Homo sapiens): KDM5 subfamily is capable of removing tri‐ and di‐ methyl marks from lysine 4 on histone H3 (H3K4). Depending on the methylation site, its effect on transcription can be either activating or repressing.
- KDM5B (Lysine-specific demethylase 5B) up-regulates the activity of H3-4 by demethylation at Lys5 (kQTARKST).
  Evidence (PMID 30246379; Homo sapiens): KDM5 subfamily is capable of removing tri‐ and di‐ methyl marks from lysine 4 on histone H3 (H3K4). Depending on the methylation site, its effect on transcription can be either activating or repressing.
- KDM5C (Lysine-specific demethylase 5C) up-regulates the activity of H3-4 by demethylation at Lys5 (kQTARKST).
  Evidence (PMID 30246379; Homo sapiens): KDM5 subfamily is capable of removing tri‐ and di‐ methyl marks from lysine 4 on histone H3 (H3K4). Depending on the methylation site, its effect on transcription can be either activating or repressing.
- KDM5D (Lysine-specific demethylase 5D) up-regulates the activity of H3-4 by demethylation at Lys5 (kQTARKST).
  Evidence (PMID 30246379; Homo sapiens): KDM5 subfamily is capable of removing tri‐ and di‐ methyl marks from lysine 4 on histone H3 (H3K4). Depending on the methylation site, its effect on transcription can be either activating or repressing.
- PHF2 (Lysine-specific demethylase PHF2) up-regulates the activity of H3-4 by demethylation at Lys5 (kQTARKST).
  Evidence (PMID 21532585; Homo sapiens): PHF2, a jmjC demethylase, is enzymatically inactive by itself, but becomes an active H3K9Me2 demethylase through PKA-mediated phosphorylation. This modification leads to targeting of the PHF2–ARID5B complex to its target promoters, where it removes the repressive H3K9Me2 mark.
- SETD5 (Histone-lysine N-methyltransferase SETD5) up-regulates the activity of H3-4 by methylation at Lys37 (APATGGVkKPHRYRP).
  Evidence (PMID 31515109; in vitro): SETD5 Exhibits Intrinsic Methyltransferase Activity on H3K36. This assay showed that SETD5 has specific histone methyltransferase activity toward K36 but not for other residues such as K4 and K27 (Figure 8B). we revealed that SETD5 is endowed with H3K36 methyltransferase, which is necessary for RNA elongation and processing and, ultimately, correct gene transcription.
- SETDB2 (Histone-lysine N-methyltransferase SETDB2) up-regulates the activity of H3-4 by methylation at Lys 10 (RTKQTARkSTGGKAP).
  Evidence (PMID 20404330; Homo sapiens, HEK-293 cell): Here, we have characterized a previously undescribed member of the histone H3K9 methyltransferase family named CLLD8 (or SETDB2 or KMT1F). This protein contributes to the trimethylation of both interspersed repetitive elements and centromere-associated repeats and participates in the recruitment of heterochromatin protein 1 to centromeres. Methylation of histone H3 at lysine 9 (H3K9) has emerged as an important player in the formation of heterochromatin, chromatin condensation, and transcriptional repression.
- SLBP (Histone RNA hairpin-binding protein) increases the expression of H3-4 by translation regulation.
  Evidence (PMID 19155325; Homo sapiens, U2-OS cell): Synthesis of mature histone mRNA requires only a single processing reaction: an endonucleolytic cleavage between a conserved stem-loop and a purine-rich downstream element to form the 3' end. The stem-loop binding protein (SLBP) is required for processing, and following processing, histone mRNA is transported to the cytoplasm, where SLBP participates in translation of the histone mRNA We used radiolabeled probes generated by PCR targeting the open reading frame (ORF) to detect histones H2A, H2B, H3, H4, and H1 and used 7SK snRNA as a loading control (Fig. 2A). The abundance of histone H2A, H2B, H3, and H4 mRNAs is reduced to 37% to 70% of control levels in the SLBP knockdown cells when compared to the C2 control.
- KAT2A (Histone acetyltransferase KAT2A) down-regulates the activity of H3-4 by acetylation at Lys15 (ARKSTGGkAPRKQLA), Lys10 (RTKQTARkSTGGKAP); acting in SAGA complex.
  Evidence (PMID 34811519; Homo sapiens; Acetlyation of H3 causes transcriptional activation, thus has an inhibitory role on H3): The HAT module within the SAGA and ADA complexes acetylates histone H3, mainly on residues K9 and K14.
- KAT2B (Histone acetyltransferase KAT2B) down-regulates the activity of H3-4 by acetylation at Lys10 (RTKQTARkSTGGKAP), Lys15 (ARKSTGGkAPRKQLA); acting in SAGA complex.
  Evidence (PMID 34811519; Homo sapiens; Acetlyation of H3 causes transcriptional activation, thus has an inhibitory role on H3): The HAT module within the SAGA and ADA complexes acetylates histone H3, mainly on residues K9 and K14.
- SAGA complex (complex: ATXN7, SUPT3H, TADA3, TAF5L, SUPT7L, TAF10, ATXN7L3, TAF1A, TAF12, TAF9, TAF2, TAF8, TADA2B, SUPT20H, KAT2A, KAT2B, TADA1, SGF29, ENY2, USP22, TRRAP, TAF6L) down-regulates the activity of H3-4 by acetylation at Lys15 (ARKSTGGkAPRKQLA), Lys10 (RTKQTARkSTGGKAP).
  Evidence (PMID 34811519; Homo sapiens; Acetlyation of H3 causes transcriptional activation, thus has an inhibitory role on H3): The HAT module within the SAGA and ADA complexes acetylates histone H3, mainly on residues K9 and K14.
- BAZ2B (Bromodomain adjacent to zinc finger domain protein 2B) down-regulates the activity of H3-4 by binding; target modified by acetylation:Lys15.
  Evidence (PMID 31999386; Homo sapiens): The BAZ2B bromodomain has been shown to bind to acetylated H3K14 (H3K14ac), whose presence at promoter regions is generally associated with gene activation. This suggests a potential role for BAZ2B in transcriptional activation.
- Sin3B_complex (complex: SIN3B, HDAC1, PHF12, MORF4L1) down-regulates the activity of H3-4 by binding.
  Evidence (PMID 21041483; Homo sapiens): We report here the identification of a mammalian complex containing the corepressor Sin3B, the histone deacetylase HDAC1, Mrg15, and the PHD finger-containing Pf1 and show that this complex plays important roles in regulation of transcription. Sin3B, Pf1, Mrg15, and HDAC1 associate within a stable complex that binds H3K4me3/H3K36me3-enriched nucleosomes. We identify mammalian Pf1, a PHD finger protein, as a homologue of Rco1, and show that all four components, Sin3B, HDAC1, Mrg15, and Pf1, can form a stable complex, which is recruited downstream of the transcriptional start site through complex interactions with histones. these results indicate that the Pf1/Sin3B-containing complex is recruited at discrete sites within actively transcribed loci, likely through its interaction with H3K4me3/H3K36me3-enriched chromatin.
- JMJD1C (Jumonji domain-containing protein 1C) down-regulates the activity of H3-4 by demethylation at Lys10 (RTKQTARkSTGGKAP).
  Evidence (PMID 32034158; Homo sapiens): We now determine that JMJD1C is recruited by USF-1 to various lipogenic genes for H3K9 demethylation to enhance chromatin accessibility in the fed state.
- KDM3B (Lysine-specific demethylase 3B) down-regulates the activity of H3-4 by demethylation at Lys10 (RTKQTARkSTGGKAP).
  Evidence (PMID 16603237; Chlorocebus aethiops): We have purified a JmjC domain-containing protein, JHDM2A, which specifically demethylates mono- and dimethyl-H3K9. JHDM2A exhibits hormone-dependent recruitment to androgen-receptor target genes, resulting in H3K9 demethylation and transcriptional activation. Thus, our work identifies a histone demethylase and links its function to hormone-dependent transcriptional activation.
- KDM4C (Lysine-specific demethylase 4C) down-regulates the activity of H3-4 by demethylation at Lys10 (RTKQTARkSTGGKAP), Lys37 (APATGGVkKPHRYRP).
  Evidence (PMID 29207681; Homo sapiens): As one member of the Jumonji-C histone demethylase family, JMJD2C has the ability to demethylate tri- or di-methylated histone 3 and 2 in either K9 (lysine residue 9) or K36 (lysine residue 36) sites by an oxidative reaction, thereby affecting heterochromatin formation, genomic imprinting, X-chromosome inactivation, and transcriptional regulation of genes.JMJD2C has been proved to be a demethylase for H3K9 methylation, in the manner of catalyzing the demethylation of H3K9me3/me2 (the known repressive markers of gene regulation), a histone mark found in heterochromatin associated with euchromatic transcriptional silencing and heterochromatin formation
- PHF2 (Lysine-specific demethylase PHF2) down-regulates the activity of H3-4 by demethylation at Lys10 (RTKQTARkSTGGKAP).
  Evidence (PMID 21532585; Homo sapiens): PHF2, a jmjC demethylase, is enzymatically inactive by itself, but becomes an active H3K9Me2 demethylase through PKA-mediated phosphorylation. This modification leads to targeting of the PHF2–ARID5B complex to its target promoters, where it removes the repressive H3K9Me2 mark.
- MLL1 complex (complex: KMT2A, MLL/SET subcomplex) down-regulates the activity of H3-4 by methylation at Lys5 (kQTARKST).
  Evidence (PMID 24680668; Homo sapiens): Dimethylation of h3k4 requires a sub-complex including wrad (wdr5, rbbp5, ash2l, and dpy-30), which binds to each set1 family member forming a minimal corecomplexthat is required for multiple lysine methylation.
- MLL2 complex (complex: KMT2D, MLL/SET subcomplex) down-regulates the activity of H3-4 by methylation at Lys5 (kQTARKST).
  Evidence (PMID 24680668; Homo sapiens): Dimethylation of h3k4 requires a sub-complex including wrad (wdr5, rbbp5, ash2l, and dpy-30), which binds to each set1 family member forming a minimal corecomplexthat is required for multiple lysine methylation.
- MLL3 complex (complex: KMT2C, MLL/SET subcomplex) down-regulates the activity of H3-4 by methylation at Lys5 (kQTARKST).
  Evidence (PMID 34156443; Homo sapiens): MLL3/KMT2C and MLL4/KMT2D are two paralogous histone modifiers that belong to the SET1/MLL (also named COMPASS) family of lysine methyltransferases and play critical roles in enhancer-regulated gene activation. MLL3 and MLL4 form identical multi-protein complexes for modifying mono-methylation of histone H3 lysine 4 (H3K4) at enhancers, which together with the p300/CBP-mediated H3K27 acetylation can generate an active enhancer landscape for long-range target gene activation.
- SETD1B (Histone-lysine N-methyltransferase SETD1B) down-regulates the activity of H3-4 by methylation at Lys5 (kQTARKST).
  Evidence (PMID 32546567; Homo sapiens): SETD1B encodes a lysine-specific methyltransferase that assists in transcriptional activation of genes by depositing H3K4 methyl marks.
- Set1-Ash2 HMT complex (complex: SETD1A, WDR5, ASH2L) down-regulates the activity of H3-4 by methylation at Lys5 (kQTARKST).
  Evidence (PMID 12670868; Homo sapiens): The Set1/Ash2 HMT methylates histone H3 at Lys 4 (K4), but not if the neighboring K9 residue is already methylated.
- CDK8 (Cyclin-dependent kinase 8) down-regulates the activity of H3-4 by phosphorylation at Ser11 (TKQTARKsTGGKAPR).
  Evidence (PMID 18418385; Ser 11 phosphorylation of H3 is either activatory and inhibitory as promotes DNA condensation (activatory) and induce transcription (inhibitory).): However, within T/G-Mediator, cdk8 phosphorylates serine-10 on histone H3, which in turn stimulates H3K14 acetylation by GCN5L within the complex. Tandem phosphoacetylation of H3 correlates with transcriptional activation, and ChIP assays demonstrate co-occupancy of T/G-Mediator components at several activated genes in vivo.
- CKM complex (complex: CCNC, CDK8, MED13L, MED12, MED13) down-regulates the activity of H3-4 by phosphorylation at Ser11 (TKQTARKsTGGKAPR).
  Evidence (PMID 18418385; Ser 11 phosphorylation of H3 is either activatory and inhibitory as promotes DNA condensation (activatory) and induce transcription (inhibitory).): However, within T/G-Mediator, cdk8 phosphorylates serine-10 on histone H3, which in turn stimulates H3K14 acetylation by GCN5L within the complex. Tandem phosphoacetylation of H3 correlates with transcriptional activation, and ChIP assays demonstrate co-occupancy of T/G-Mediator components at several activated genes in vivo.
- DOT1L (Histone-lysine N-methyltransferase, H3 lysine-79 specific) acts, with unknown effect, on H3-4 by methylation at Lys80 (REIAQDFkTDLRFQS).
  Evidence (PMID 12123582; Homo sapiens): HDOT1L Is a Nucleosomal H3-K79-Specific HMTase. We identified a human DOT1-like (DOT1L) protein and demonstrated that this protein possesses intrinsic H3-K79-specific histone methyltransferase (HMTase) activity in vitro and in vivo. Furthermore, we found that K79 methylation level is regulated throughout the cell cycle. By using two different methods, we demonstrate that the K79 methylation level decreases during S phase, reaches its lowest level in G2, increases during M phase, and maintains at a high level during G1 phase.
- RPS6KA4 (Ribosomal protein S6 kinase alpha-4) acts, with unknown effect, on H3-4 by phosphorylation at Ser29 (ATKVARKsAPATGGV), Ser11 (TKQTARKsTGGKAPR).
  Evidence (PMID 12773393; Mus musculus): The results presented here show that MSK2 and, to a lesser extent, MSK1 are the major protein kinases required for the phosphorylation of histone H3 at both Ser10 and Ser28
- RPS6KA5 (Ribosomal protein S6 kinase alpha-5) acts, with unknown effect, on H3-4 by phosphorylation at Ser11 (TKQTARKsTGGKAPR), Ser29 (ATKVARKsAPATGGV).
  Evidence (PMID 12773393; Mus musculus; Ser 11 phosphorylation of H3 is either activatory and inhibitory as promotes DNA condensation (activatory) and induce transcription (inhibitory).): The results presented here show that MSK2 and, to a lesser extent, MSK1 are the major protein kinases required for the phosphorylation of histone H3 at both Ser10 and Ser28